MNXR186335: reaction in the MetaNetX namespace

Reaction: CPD-21398 + Protein-Histidines = L-aspartic acid residue + N(tele)-phospho-L-histidine residue
Mass and charge balanced.
Compounds:
- CPD-21398 (MNXM1091434; seedM:cpd36764), C4H5NO6P*2, charge -1, SMILES [*][NH2+][C@@H](CC(=O)OP(=O)([O-])[O-])C([*])=O
- Protein-Histidines (MNXM680853; seedM:cpd27934), C6H8N3O*2, charge 1, SMILES [*][NH2+][C@@H](CC1=CNC=N1)C([*])=O
- L-aspartic acid residue (MNXM12780; chebi:29958), C4H5NO3*2, charge 0, SMILES [*]N[C@@H](CC(=O)O)C([*])=O
- N(tele)-phospho-L-histidine residue (MNXM726994; chebi:83585), C6H8N3O4P*2, charge 0, SMILES [*]N[C@@H](CC1=CN(P(=O)(O)O)C=N1)C([*])=O
EC numbers: 2.7.2.-

The same reaction in each source database:
- ModelSEED rxn45499: H+ + Protein-L-Aspartates + Protein-phospho-L-histidines = Protein-Histidines + CPD-21398
